valproylcarnitine
Homo sapiens, Comparative Toxicogenomics Database, MeSH C044923

Interactions in context:
- SLC22A5 protein results in increased uptake of valproylcarnitine (PMID 18762717)
